(Z)-2-methylbutanal oxime (cpd22627) in ModelSEED biochemistry

formula C5H11NO, charge 0, mass 101.0; SMILES CC[C@H](C)/C=N\O; InChIKey SEWWFHKIKWFJNV-YIWIKUPCSA-N

Synonyms: (1Z,2S)-2-methylbutanal oxime; N-[(1Z,2S)-2-methylbutylidene]hydroxylamine

KEGG C20312; MetaCyc CPD-10274; ChEBI 134629

Formed in:
- (E)-2-methylbutanal oxime <=> (Z)-2-methylbutanal oxime (rxn25729)
- 2-methylbutanal oxime <=> (Z)-2-methylbutanal oxime (rxn39974)
Consumed in:
- (Z)-2-methylbutanal oxime => H2O + 2-methylbutyronitrile (rxn25731, EC 1.14.13.-)
- NADPH + O2 + H+ + (Z)-2-methylbutanal oxime => 2 H2O + NADP + (2R)-2-Hydroxy-2-methylbutanenitrile (rxn39975)